Organism: Escherichia coli K-12 MG1655
Source: RegulonDB 14.5
Location: 904593-905743, forward strand
Promoter sequences: the transcription start is the capital letter

Genes in order:
1. ybjQ (b0866): putative heavy metal binding protein YbjQ
2. amiD (b0867): N-acetylmuramoyl-L-alanine amidase D

Transcription units:
- ybjQ, amiD, from promoter ybjQp, start -76 from ybjQ, sequence ctgtagcgcataatgatttccttataagcgatcgctctgaaagcgttctacgataataatGatatcctttcaataatagcg. Weak evidence.

Operon: ybjQ-amiD
